WNT8B: pathway-derived functional interactions
Reactome functional interaction network. Organism: Homo sapiens.

- WNT8B acts on [activation, catalysis] CTNNB1.
- WNT8B acts on [activation] AMER1, APC, CSNK1A1.
- WNT8B acts on [catalysis, same complex, shared input] DVL1, DVL2, DVL3.
- WNT8B is acted on by [catalysis] CSNK1G2.
- WNT8B is functionally linked, without direction, to [same complex, same reaction, shared input] AXIN1, GSK3B.
- WNT8B is functionally linked, without direction, to [same complex, shared input] FZD1, FZD10, FZD2, FZD3, FZD4, FZD5, FZD6, FZD7, FZD8, FZD9, LRP5.
- WNT8B is inhibited by (-) [inhibition, same complex, shared input] LRP6.
- WNT8B is inhibited by (-) [inhibition, shared input] WNT3A.
- WNT8B is inhibited by (-) [inhibition] CER1, DKK1, KREMEN2, SFRP1, SFRP2, SFRP4, SOST, WIF1, WNT4, WNT5A, WNT9A.